Relations of Homo sapiens GNAO1 in NCI Pathway Interaction Database, through Pathway Commons
Pathway Commons derived these pairs by rule from the database's reactions. Any PMIDs belong to those reactions, and may not test the pair.

GNAO1 catalyses a step that follows the step catalysed by AGT [PMID 1883394, 8125934, 9846481, 10677043, 11287959, 11355880 and 11 more]; PTP4A3 [PMID 1883394, 8125934, 9846481, 10677043, 11287959, 11355880 and 11 more].